ErbB2/ErbB3 signaling events (part 2 of 2)
Source: NCI Pathway Interaction Database, through Pathway Commons. Organism: Homo sapiens.
Pathway Commons derived these pairs by rule from the database's reactions. Any PMIDs belong to those reactions, and may not test the pair.

Relations between its molecules:
PIK3CA changes the state of ABI1 [PMID 1374684, 1381348, 1652056, 2466336, 2833705, 7543144 and 164 more]; ABI2, WASF1 [PMID 1374684, 1381348, 1652056, 2466336, 2833705, 7543144 and 152 more]; ADAP1 [PMID 1652056, 7982920, 8052307, 8744948, 9029085, 9307042 and 26 more]; AKT1 [PMID 1374684, 1381348, 1652056, 2466336, 2833705, 7543144 and 701 more]; AKT2 [PMID 1374684, 1381348, 1652056, 2466336, 2833705, 7543144 and 152 more]; AKT3 [PMID 1374684, 1381348, 1652056, 2466336, 2833705, 7543144 and 145 more]; APC, ARHGEF4 [PMID 1652056, 7982920, 8052307, 8744948, 9029085, 9307042 and 26 more]; ARAP3 [PMID 1652056, 7982920, 8052307, 8744948, 9029085, 9307042 and 26 more]; ARF6 [PMID 1652056, 7982920, 8052307, 8744948, 9029085, 9307042 and 40 more]; BRK1, CYFIP2, NCKAP1, WASF2 [PMID 1374684, 1381348, 1652056, 2466336, 2833705, 7543144 and 160 more]; BTK [PMID 1374684, 1381348, 1652056, 2466336, 2833705, 7543144 and 164 more]; CYTH1 [PMID 1652056, 7982920, 8052307, 8744948, 9029085, 9072969 and 27 more]; CYTH2 [PMID 1652056, 7982920, 8052307, 8744948, 9029085, 9072969 and 29 more]; CYTH3 [PMID 1652056, 7982920, 8052307, 8744948, 9029085, 9072969 and 30 more]; DOK1 [PMID 1652056, 7982920, 8052307, 8744948, 9029085, 9307042 and 27 more]; EPS8 [PMID 1652056, 7982920, 8052307, 8744948, 9029085, 9307042 and 31 more]; GAB1 [PMID 1374684, 1381348, 1652056, 2466336, 2833705, 7543144 and 148 more]; GSN [PMID 1652056, 7982920, 8052307, 8744948, 9029085, 9307042 and 25 more]; HRAS [PMID 1549362, 1652056, 2116237, 2121370, 2833817, 7637787 and 57 more]; ITK [PMID 1374684, 1381348, 1652056, 2466336, 2833705, 7543144 and 148 more]; MTOR [PMID 1652056, 7982920, 8052307, 8744948, 9029085, 9307042 and 29 more]; PDPK1 [PMID 1374684, 1381348, 1652056, 2466336, 2833705, 7543144 and 148 more]; RAC1 [PMID 1374684, 1381348, 1652056, 2466336, 2833705, 7543144 and 277 more]; SGK1 [PMID 1652056, 7982920, 8052307, 8744948, 9029085, 9307042 and 27 more]; SOS1 [PMID 1374684, 1381348, 1652056, 2466336, 2833705, 7543144 and 168 more]; VAV2 [PMID 1374684, 1381348, 1652056, 2466336, 2833705, 7543144 and 157 more].
PIK3CB changes the state of ABI1 [PMID 1374684, 1381348, 1652056, 2466336, 2833705, 7543144 and 163 more]; ABI2, WASF1 [PMID 1374684, 1381348, 1652056, 2466336, 2833705, 7543144 and 151 more]; ADAP1 [PMID 1652056, 7982920, 8052307, 9029085, 9307042, 9593664 and 24 more]; AKT1 [PMID 1374684, 1381348, 1652056, 2466336, 2833705, 7543144 and 185 more]; AKT2 [PMID 1374684, 1381348, 1652056, 2466336, 2833705, 7543144 and 149 more]; AKT3 [PMID 1374684, 1381348, 1652056, 2466336, 2833705, 7543144 and 144 more]; APC, ARHGEF4 [PMID 1652056, 7982920, 8052307, 9029085, 9307042, 9593664 and 24 more]; ARAP3 [PMID 1652056, 7982920, 8052307, 9029085, 9307042, 9593664 and 24 more]; ARF6 [PMID 1652056, 7982920, 8052307, 9029085, 9307042, 9593664 and 27 more]; BRK1, CYFIP2, NCKAP1, WASF2 [PMID 1374684, 1381348, 1652056, 2466336, 2833705, 7543144 and 159 more]; BTK [PMID 1374684, 1381348, 1652056, 2466336, 2833705, 7543144 and 159 more]; CYTH1 [PMID 1652056, 7982920, 8052307, 9029085, 9072969, 9307042 and 25 more]; CYTH2 [PMID 1652056, 7982920, 8052307, 9029085, 9072969, 9307042 and 27 more]; CYTH3 [PMID 1652056, 7982920, 8052307, 9029085, 9072969, 9307042 and 28 more]; DOK1 [PMID 1652056, 7982920, 8052307, 9029085, 9307042, 9593664 and 25 more]; EPS8 [PMID 1652056, 7982920, 8052307, 9029085, 9307042, 9593664 and 29 more]; GAB1 [PMID 1374684, 1381348, 1652056, 2466336, 2833705, 7543144 and 147 more]; GSN [PMID 1652056, 7982920, 8052307, 8744948, 9029085, 9307042 and 24 more]; HRAS [PMID 1549362, 1652056, 2116237, 2121370, 2833817, 7637787 and 55 more]; ITK [PMID 1374684, 1381348, 1652056, 2466336, 2833705, 7543144 and 147 more]; MTOR [PMID 1652056, 7982920, 8052307, 9029085, 9307042, 9593664 and 27 more]; PDPK1 [PMID 1374684, 1381348, 1652056, 2466336, 2833705, 7543144 and 147 more]; PIK3CA [PMID 1652056, 7982920, 8052307, 9029085, 9307042, 9593664 and 23 more]; RAC1 [PMID 1374684, 1381348, 1652056, 2466336, 2833705, 7543144 and 194 more]; SGK1 [PMID 1652056, 7982920, 8052307, 9029085, 9307042, 9593664 and 25 more]; SOS1 [PMID 1374684, 1381348, 1652056, 2466336, 2833705, 7543144 and 167 more]; VAV2 [PMID 1374684, 1381348, 1652056, 2466336, 2833705, 7543144 and 155 more].
PIK3R1 changes the state of ABI1 [PMID 1372019, 1374684, 1381348, 1652056, 2466336, 2833705 and 169 more]; ABI2, WASF1 [PMID 1372019, 1374684, 1381348, 1652056, 2466336, 2833705 and 157 more]; ADAP1 [PMID 1652056, 7982920, 8052307, 8744948, 9029085, 9307042 and 26 more]; AKT1 [PMID 1372019, 1374684, 1381348, 1652056, 2466336, 2833705 and 1447 more]; AKT2 [PMID 1372019, 1374684, 1381348, 1652056, 2466336, 2833705 and 157 more]; AKT3 [PMID 1372019, 1374684, 1381348, 1652056, 2466336, 2833705 and 150 more]; APC, ARHGEF4 [PMID 1652056, 7982920, 8052307, 8744948, 9029085, 9307042 and 26 more]; ARAP3 [PMID 1652056, 7982920, 8052307, 8744948, 9029085, 9307042 and 26 more]; ARF6 [PMID 1652056, 7982920, 8052307, 8744948, 9029085, 9307042 and 40 more]; BRK1, CYFIP2, NCKAP1, WASF2 [PMID 1372019, 1374684, 1381348, 1652056, 2466336, 2833705 and 165 more]; BTK [PMID 1372019, 1374684, 1381348, 1652056, 2466336, 2833705 and 169 more]; CYTH1 [PMID 1652056, 7982920, 8052307, 8744948, 9029085, 9072969 and 27 more]; CYTH2 [PMID 1652056, 7982920, 8052307, 8744948, 9029085, 9072969 and 29 more]; CYTH3 [PMID 1652056, 7982920, 8052307, 8744948, 9029085, 9072969 and 30 more]; DOK1 [PMID 1652056, 7982920, 8052307, 8744948, 9029085, 9307042 and 27 more]; EPS8 [PMID 1652056, 7982920, 8052307, 8744948, 9029085, 9307042 and 31 more]; GAB1 [PMID 1372019, 1374684, 1381348, 1652056, 2466336, 2833705 and 153 more]; GSN, PIK3CA [PMID 1652056, 7982920, 8052307, 8744948, 9029085, 9307042 and 25 more]; HRAS [PMID 1549362, 1652056, 2116237, 2121370, 2833817, 7637787 and 57 more]; ITK [PMID 1372019, 1374684, 1381348, 1652056, 2466336, 2833705 and 153 more]; MTOR [PMID 1652056, 7982920, 8052307, 8744948, 9029085, 9307042 and 29 more]; PDPK1 [PMID 1372019, 1374684, 1381348, 1652056, 2466336, 2833705 and 153 more]; RAC1 [PMID 1372019, 1374684, 1381348, 1652056, 2466336, 2833705 and 351 more]; SGK1 [PMID 1652056, 7982920, 8052307, 8744948, 9029085, 9307042 and 27 more]; SOS1 [PMID 1372019, 1374684, 1381348, 1652056, 2466336, 2833705 and 173 more]; VAV2 [PMID 1372019, 1374684, 1381348, 1652056, 2466336, 2833705 and 162 more].
PRKACA changes the state of ERBB3, NRG1 [PMID 18799465].
PTPN11 changes the state of ABI1 [PMID 1374684, 1381348, 1652056, 2466336, 2833705, 7543144 and 163 more]; ABI2, WASF1 [PMID 1374684, 1381348, 1652056, 2466336, 2833705, 7543144 and 151 more]; ADAP1 [PMID 1652056, 7982920, 8052307, 9029085, 9307042, 9593664 and 24 more]; AKT1 [PMID 1374684, 1381348, 1652056, 2466336, 2833705, 7543144 and 193 more]; AKT2 [PMID 1374684, 1381348, 1652056, 2466336, 2833705, 7543144 and 149 more]; AKT3 [PMID 1374684, 1381348, 1652056, 2466336, 2833705, 7543144 and 144 more]; APC, ARHGEF4 [PMID 1652056, 7982920, 8052307, 9029085, 9307042, 9593664 and 24 more]; ARAP3 [PMID 1652056, 7982920, 8052307, 9029085, 9307042, 9593664 and 24 more]; ARF6 [PMID 1652056, 7982920, 8052307, 9029085, 9307042, 9593664 and 27 more]; BRK1, CYFIP2, NCKAP1, WASF2 [PMID 1374684, 1381348, 1652056, 2466336, 2833705, 7543144 and 159 more]; BTK [PMID 1374684, 1381348, 1652056, 2466336, 2833705, 7543144 and 159 more]; CYTH1 [PMID 1652056, 7982920, 8052307, 9029085, 9072969, 9307042 and 25 more]; CYTH2 [PMID 1652056, 7982920, 8052307, 9029085, 9072969, 9307042 and 27 more]; CYTH3 [PMID 1652056, 7982920, 8052307, 9029085, 9072969, 9307042 and 28 more]; DOK1 [PMID 1652056, 7982920, 8052307, 9029085, 9307042, 9593664 and 25 more]; EPS8 [PMID 1652056, 7982920, 8052307, 9029085, 9307042, 9593664 and 29 more]; ERBB2, ERBB3, NRG1 [PMID 9694850, 9710588, 10531446, 11173924]; GAB1 [PMID 1374684, 1381348, 1652056, 2466336, 2833705, 7543144 and 152 more]; GRB2 [PMID 1374684, 1381348, 2466336, 2833705, 7543144, 7624799 and 146 more]; GSN [PMID 1652056, 7982920, 8052307, 8744948, 9029085, 9307042 and 24 more]; HRAS [PMID 1371879, 1377053, 1549362, 1569084, 1604323, 1652056 and 177 more]; ITK [PMID 1374684, 1381348, 1652056, 2466336, 2833705, 7543144 and 147 more]; KRAS [PMID 1371879, 1377053, 1569084, 1604323, 1721591, 1898771 and 122 more]; MTOR [PMID 1652056, 7982920, 8052307, 9029085, 9307042, 9593664 and 27 more]; NRAS [PMID 1371879, 1377053, 1569084, 1604323, 1721591, 1898771 and 118 more]; PDPK1 [PMID 1374684, 1381348, 1652056, 2466336, 2833705, 7543144 and 146 more]; PIK3CA [PMID 1652056, 7982920, 8052307, 9029085, 9307042, 9593664 and 25 more]; RAC1 [PMID 1374684, 1381348, 1652056, 2466336, 2833705, 7543144 and 194 more]; SGK1 [PMID 1652056, 7982920, 8052307, 9029085, 9307042, 9593664 and 25 more]; SHC1 [PMID 1374684, 1381348, 2466336, 2833705, 7543144, 7624799 and 130 more].
PTPN11 changes the state of SOS1 [PMID 1374684, 1381348, 1652056, 2466336, 2833705, 7543144 and 171 more]; VAV2 [PMID 1374684, 1381348, 1652056, 2466336, 2833705, 7543144 and 155 more].
RAC1 changes the state of MAPK10 [PMID 8878481, 9362518, 10318845, 10748139, 11279271, 11389443 and 19 more]; MAPK8 [PMID 7600581, 7600582, 7652575, 8805275, 8878481, 8910292 and 50 more]; MAPK9 [PMID 8878481, 9362518, 10318845, 10748139, 11279271, 11389443 and 20 more].
RAF1 changes the state of MAP2K1 [PMID 1330321, 7565670, 7565795, 7706312, 7731720, 7731726 and 200 more]; MAP2K2 [PMID 7565670, 7565795, 7706312, 7731720, 7760801, 7760835 and 78 more].
RNF41 changes the state of ERBB2, ERBB3, NRG1 [PMID 12411582, 17210635].
SHC1 changes the state of ABI1 [PMID 1374684, 1381348, 1652056, 2466336, 2833705, 7543144 and 163 more]; ABI2, WASF1 [PMID 1374684, 1381348, 1652056, 2466336, 2833705, 7543144 and 151 more]; ADAP1 [PMID 1652056, 7982920, 8052307, 9029085, 9307042, 9593664 and 24 more]; AKT1 [PMID 1374684, 1381348, 1652056, 2466336, 2833705, 7543144 and 184 more]; AKT2 [PMID 1374684, 1381348, 1652056, 2466336, 2833705, 7543144 and 149 more]; AKT3 [PMID 1374684, 1381348, 1652056, 2466336, 2833705, 7543144 and 144 more]; APC, ARHGEF4 [PMID 1652056, 7982920, 8052307, 9029085, 9307042, 9593664 and 24 more]; ARAP3 [PMID 1652056, 7982920, 8052307, 9029085, 9307042, 9593664 and 24 more]; ARF6 [PMID 1652056, 7982920, 8052307, 9029085, 9307042, 9593664 and 27 more]; BRK1, CYFIP2, NCKAP1, WASF2 [PMID 1374684, 1381348, 1652056, 2466336, 2833705, 7543144 and 159 more]; BTK [PMID 1374684, 1381348, 1652056, 2466336, 2833705, 7518558 and 157 more]; CYTH1 [PMID 1652056, 7982920, 8052307, 9029085, 9072969, 9307042 and 25 more]; CYTH2 [PMID 1652056, 7982920, 8052307, 9029085, 9072969, 9307042 and 27 more]; CYTH3 [PMID 1652056, 7982920, 8052307, 9029085, 9072969, 9307042 and 28 more]; DOK1 [PMID 1652056, 7982920, 8052307, 9029085, 9307042, 9593664 and 26 more]; EPS8 [PMID 1652056, 7982920, 8052307, 9029085, 9307042, 9593664 and 29 more]; GAB1 [PMID 1374684, 1381348, 1652056, 2466336, 2833705, 7543144 and 147 more]; GSN [PMID 1652056, 7982920, 8052307, 8744948, 9029085, 9307042 and 24 more]; HRAS [PMID 1371879, 1377053, 1379346, 1460037, 1532814, 1549362 and 245 more]; ITK [PMID 1652056, 7518558, 7982920, 8052307, 8629002, 8630736 and 29 more]; KRAS [PMID 1371879, 1377053, 1460037, 1532814, 1569084, 1604323 and 135 more]; MTOR [PMID 1614535, 1652056, 7982920, 8052307, 9029085, 9307042 and 30 more]; NRAS [PMID 1371879, 1377053, 1460037, 1532814, 1569084, 1604323 and 131 more]; PDPK1 [PMID 1374684, 1381348, 1652056, 2466336, 2833705, 7543144 and 146 more]; PIK3CA [PMID 1375946, 1381348, 1652056, 1718989, 7499247, 7508938 and 67 more]; RAC1 [PMID 1374684, 1381348, 1652056, 2466336, 2833705, 7543144 and 210 more]; SGK1 [PMID 1652056, 7982920, 8052307, 9029085, 9307042, 9593664 and 25 more]; SOS1 [PMID 1374684, 1381348, 1652056, 2466336, 2833705, 7543144 and 155 more]; VAV2 [PMID 1374684, 1381348, 1652056, 2466336, 2833705, 7543144 and 145 more].
SOS1 changes the state of ABI1, BRK1, CYFIP2, NCKAP1, WASF2 [PMID 1374684, 1381348, 1652056, 2466336, 2833705, 7543144 and 159 more]; ABI2, WASF1 [PMID 1374684, 1381348, 1652056, 2466336, 2833705, 7543144 and 151 more]; ADAP1 [PMID 1652056, 7982920, 8052307, 9029085, 9307042, 9593664 and 24 more]; AKT1 [PMID 1374684, 1381348, 1652056, 2466336, 2833705, 7543144 and 193 more]; AKT2 [PMID 1374684, 1381348, 1652056, 2466336, 2833705, 7543144 and 149 more]; AKT3 [PMID 1374684, 1381348, 1652056, 2466336, 2833705, 7543144 and 144 more]; APC, ARHGEF4 [PMID 1652056, 7982920, 8052307, 9029085, 9307042, 9593664 and 24 more]; ARAP3 [PMID 1652056, 7982920, 8052307, 9029085, 9307042, 9593664 and 24 more]; ARF6 [PMID 1652056, 7982920, 8052307, 9029085, 9307042, 9593664 and 27 more]; BTK [PMID 1374684, 1381348, 1652056, 2466336, 2833705, 7518558 and 152 more]; CYTH1 [PMID 1652056, 7982920, 8052307, 9029085, 9072969, 9307042 and 25 more]; CYTH2 [PMID 1652056, 7982920, 8052307, 9029085, 9072969, 9307042 and 27 more]; CYTH3 [PMID 1652056, 7982920, 8052307, 9029085, 9072969, 9307042 and 28 more]; DOK1 [PMID 1652056, 7982920, 8052307, 9029085, 9307042, 9593664 and 26 more]; GAB1 [PMID 1374684, 1381348, 1652056, 2466336, 2833705, 7543144 and 147 more]; GSN [PMID 1652056, 7982920, 8052307, 8744948, 9029085, 9307042 and 24 more]; HRAS [PMID 1371879, 1377053, 1379346, 1460037, 1532814, 1549362 and 261 more]; ITK [PMID 1652056, 7518558, 7982920, 8052307, 8629002, 8630736 and 29 more]; KRAS [PMID 1371879, 1377053, 1460037, 1532814, 1569084, 1604323 and 153 more]; MTOR [PMID 1614535, 1652056, 7982920, 8052307, 9029085, 9307042 and 30 more]; NRAS [PMID 1371879, 1377053, 1460037, 1532814, 1569084, 1604323 and 150 more]; PDPK1 [PMID 1374684, 1381348, 1652056, 2466336, 2833705, 7543144 and 146 more]; PIK3CA [PMID 1375946, 1381348, 1652056, 1718989, 7499247, 7513258 and 55 more]; RAC1 [PMID 1374684, 1381348, 1652056, 2466336, 2833705, 7479768 and 369 more]; SGK1 [PMID 1652056, 7982920, 8052307, 9029085, 9307042, 9593664 and 25 more]; VAV2 [PMID 1374684, 1381348, 1652056, 2466336, 2833705, 7543144 and 145 more].
USP8 changes the state of RNF41 [PMID 17210635].
AKT1 controls phosphorylation of BAD [PMID 9346240, 9381178, 9580112, 9636168, 9651683, 10082559 and 118 more]; USP8 [PMID 17210635].
CDC42 controls phosphorylation of MAPK10, MAPK9 [PMID 8878481, 9362518, 10318845, 10748139, 11279271, 11389443 and 19 more]; MAPK8 [PMID 7600581, 7600582, 7652575, 8805275, 8878481, 8910292 and 43 more].
DOK1 controls phosphorylation of RAF1 [PMID 10531446].
ERBB2 controls phosphorylation of DOCK7 [PMID 18426980, 27018747, 35915159]; MAPK8 [PMID 10493750]; PTPN11 [PMID 10531446].
Each of ERBB3, NRG1 controls phosphorylation of DOCK7 [PMID 18426980]; MAPK8 [PMID 10493750]; PTPN11 [PMID 10531446].
HRAS controls phosphorylation of RAF1 [PMID 1386920, 1639773, 1708096, 1990291, 1996324, 7760835 and 23 more].
JAK2 controls phosphorylation of STAT3 [PMID 7722452, 8626374, 8631962, 8782827, 9038232, 9153303 and 435 more].
Each of KRAS, NRAS controls phosphorylation of RAF1 [PMID 1386920, 1639773, 1708096, 1990291, 1996324, 7760835 and 20 more].
MAP2K1 controls phosphorylation of MAPK1 [PMID 1330321, 1381507, 7559390, 7651428, 7898932, 7992057 and 938 more]; MAPK3 [PMID 1330321, 1381507, 1835084, 7535768, 7559390, 7651428 and 1060 more].
MAP2K2 controls phosphorylation of MAPK1 [PMID 1330321, 1381507, 7559390, 7651428, 7898932, 7992057 and 110 more]; MAPK3 [PMID 1330321, 1381507, 1835084, 7535768, 7559390, 7651428 and 1059 more].
Each of MAPK1, MAPK3 controls phosphorylation of JUN [PMID 1496019, 1922387, 7600582, 7737130, 7744008, 7992057 and 160 more].
MAPK10 controls phosphorylation of JUN [PMID 7600582, 7992057, 9184210, 9305638, 9315636, 9407028 and 28 more].
MAPK8 controls phosphorylation of JUN [PMID 1496019, 1922387, 7600582, 7652575, 7737130, 7744008 and 188 more].
MAPK9 controls phosphorylation of JUN [PMID 1496019, 1922387, 7486667, 7600582, 7737130, 7744008 and 178 more].
PIK3CA controls phosphorylation of AKT1 [PMID 8524413, 8617294, 8978681, 9065430, 9108028, 9109420 and 540 more].
PIK3R1 controls phosphorylation of AKT1 [PMID 8524413, 8617294, 8978681, 9065430, 9108028, 9109420 and 1285 more].
PPP3CB controls phosphorylation of NFATC4 [PMID 19179536].
PRKACA controls phosphorylation of ERBB2 [PMID 8702975, 9855018, 18799465, 24719451, 26676300]; NF2 [PMID 11703924, 11719502, 11782491, 14724586, 14981079, 15378014 and 50 more].
RAC1 controls phosphorylation of MAPK10 [PMID 8878481, 9362518, 10318845, 10748139, 11279271, 11389443 and 19 more]; MAPK8 [PMID 7600581, 7600582, 7652575, 8805275, 8878481, 8910292 and 50 more]; MAPK9 [PMID 8878481, 9362518, 10318845, 10748139, 11279271, 11389443 and 20 more].
RAF1 controls phosphorylation of MAP2K1 [PMID 1330321, 7706312, 7731720, 7731726, 7760835, 7898932 and 163 more]; MAP2K2 [PMID 7706312, 7731720, 7760835, 7898932, 8223433, 8607979 and 39 more].
Each of ERBB2, ERBB3, NRG1 controls transport of PIK3CA, PIK3CB, PIK3R1 [PMID 9677338, 11027222, 11312610, 11546794, 15520002].
JUN controls expression of CHRNE [PMID 7556067, 9049301, 10101228, 10493750, 10582594].
MAPK1 controls expression of CHRNA1 [PMID 8702681, 8707830, 10101228]; FOS [PMID 1460037, 1535827, 7568005, 7889942, 9595433, 10493750 and 1 more]; JUN [PMID 1460037, 1535827, 10493750].
MAPK3 controls expression of CHRNA1 [PMID 8702681, 8707830, 10101228]; FOS [PMID 1460037, 1535827, 7568005, 7889942, 9595433, 10493750 and 2 more]; JUN [PMID 1460037, 1535827, 10493750].
Each of GAB1, GRB2, HRAS, KRAS, NRAS, PIK3CB, PTPN11, SOS1 catalyses a step that precedes the step catalysed by JAK2, SHC1 [PMID 1652056, 7556092, 7982920, 8052307, 8643691, 9029085 and 34 more].
Each of PIK3CA, PIK3R1 catalyses a step that precedes the step catalysed by JAK2, SHC1 [PMID 1652056, 7556092, 7982920, 8052307, 8643691, 8744948 and 36 more].
Found in complexes with one another: ERBB2, ERBB3, GRB2, NRG1, SHC1, SOS1 [PMID 7556090, 8112292, 9489702, 9716598, 11071869, 11377828 and 8 more].
Found in complexes with one another: ERBB2, ERBB3, NRG2.
Found in complexes with one another: PIK3CA, PIK3R1 [PMID 10372961, 10508235, 11114738, 13678960, 14681455, 15689573 and 7 more].
Found in complexes with one another: PIK3CB, PIK3R1 [PMID 10372961, 10508235, 11114738, 13678960, 14681455, 15689573 and 7 more].